Organism: Mus musculus
Source: CORUM 5.0

Subunits:
- Lrp1
- Plau
- Plaur
- Serpine1

Complex: PAI-1-uPA-uPAR-LRP complex